MNXR110801: chloroacetyl-chloride:glutathione S-chloroacetyltransferase

Reaction: S-(2-Chloroacetyl)glutathione (MNXM1101889) + chloride (MNXM735978) = glutathione (MNXM490899) + Chloroacetyl chloride (MNXM5082)
Mass and charge balanced.
EC numbers: 2.5.1.18 (glutathione transferase)

The same reaction in each source database:
- KEGG R07093 (chloroacetyl-chloride:glutathione S-chloroacetyltransferase): Chloroacetyl chloride + Glutathione <=> S-(2-Chloroacetyl)glutathione + Hydrochloric acid
- ModelSEED rxn04896 (chloroacetyl-chloride:glutathione S-chloroacetyltransferase; Chloroacetyl chloride:glutathione R-transferase; R07093): GSH + Chloroacetyl chloride = H+ + Cl- + S-(2-Chloroacetyl)glutathione
- VMH HMR_7097: Reduced glutathione + Chloroacetyl Chloride => Hydrochloric Acid + S-(2-Chloroacetyl)glutathione
